prolonged, Depolarization of neuronal membrane
Key event 599, AOP-Wiki

Level of organisation: Cellular
Cell type: neuron
Component: process membrane depolarization (GO:0051899), action increased
Upstream events: modulation, sodium channel
Downstream events: Overactivation, Neuronotransmitter release

Part of:
- Axonal sodium channel modulation leading to acute mortality (AOP 96, as key event)